Kinetic measurements of one enzymatic reaction
Escherichia coli: molybdenum cofactor guanylyltransferase (EC 2.7.7.77), mobA (P32173), mocA (Q46810), torD (P36662). Source: Molybdopterin dinucleotide biosynthesis in Escherichia coli: identification of amino acid residues of molybdopterin dinucleotide transferases that determine specificity for binding of guanine or cytosine nucleotides (PMID 21081498).
  - forward direction

Reaction: MobA-M1-M2 + TorD <-> Enzyme-ligand complex (SABIO-RK)